L-tryptophan degradation via kynurenine pathway in Bordetella pertussis (strain Tohama I / ATCC BAA-589 / NCTC 13251)

Class: Amino-acid degradation

Sub-pathway: L-kynurenine from L-tryptophan
Step 1 of 2: Tryptophan 2,3-dioxygenase, gene kynA (BP1233), UniProt Q7VYS6, EC 1.13.11.11
  L-tryptophan + O2 = N-formyl-L-kynurenine [RHEA:24536]
  Cofactors: heme
  Function: Heme-dependent dioxygenase that catalyzes the oxidative cleavage of the L-tryptophan (L-Trp) pyrrole ring and converts L-tryptophan to N-formyl-L-kynurenine. Catalyzes the oxidative cleavage of the indole moiety.
  Evidence for the pathway: by sequence model
Step 2 of 2: Kynurenine formamidase, gene kynB (BP1234), UniProt Q7VYS5, EC 3.5.1.9
  N-formyl-L-kynurenine + H2O = L-kynurenine + formate + H(+) [RHEA:13009]
  Cofactors: Zn(2+)
  Evidence for the pathway: by sequence model
